Relations between molecules in a Homo sapiens pathway from PathBank.
Pathway Commons derived these pairs by rule from the database's reactions. Any PMIDs belong to those reactions, and may not test the pair.

- histamine affects HRH1 [PMID 2419744, 11238657, 12147327, 16354729, 18360087, 23333628].
- 1-phosphatidyl-1D-myo-inositol 4,5-bisphosphate is consumed under control of PLCB1 [PMID 11672421, 11752597, 15219998, 15343367, 17376402].
- 1-phosphatidyl-1D-myo-inositol 4,5-bisphosphate is used to produce 1D-myo-inositol 1,4,5-trisphosphate [PMID 7486687, 10579907, 11399424, 11672421, 11752597, 13678960 and 5 more]; 1,2-diacyl-sn-glycerol.
- PLCB1 controls production of 1D-myo-inositol 1,4,5-trisphosphate [PMID 1319997, 1328213, 1708307, 2558572, 3144974, 7683662 and 35 more]; 1,2-diacyl-sn-glycerol [PMID 1333955, 1374290, 1376928, 1599430, 1644792, 1705565 and 20 more].
- ITPR1 controls transport of the chemical calcium(2+) [PMID 1693919, 11413485, 12471263, 15545263, 16920709, 17429043 and 5 more].
- Found in complexes with one another: GNAQ, GNB1, GNG2, HRH1 [PMID 7972043, 9238069, 10518015, 15004227, 15782186, 16099817 and 3 more].
- GNAQ interacts with PLCB1 [PMID 11753430, 12193606, 16754659].
- NFKB1 interacts with PRKCB.

Genes (8): GNAQ, GNB1, GNG2, HRH1, ITPR1, NFKB1, PLCB1, PRKCB
Small molecules (5): 1,2-diacyl-sn-glycerol; 1-phosphatidyl-1D-myo-inositol 4,5-bisphosphate; 1D-myo-inositol 1,4,5-trisphosphate; calcium(2+); histamine

Pathway: Acrivastine H1-Antihistamine Action